(GlcN)2 (Kdo)2 (P)1
KEGG glycan G01720

[Properties]
Mass: 860.7
Composition: (GlcN)2 (Kdo)2 (P)1
